Organism: Helicobacter hepaticus (strain ATCC 51449 / 3B1)

Member: 2-dehydro-3-deoxyphosphooctonate aldolase, gene kdsA (HH_0039), UniProt Q7VK53, EC 2.5.1.55
  D-arabinose 5-phosphate + phosphoenolpyruvate + H2O = 3-deoxy-alpha-D-manno-2-octulosonate-8-phosphate + phosphate [RHEA:14053]
  Location: Cytoplasm
  Evidence for the pathway: by sequence model

Pathway: lipopolysaccharide biosynthesis (bacterial outer membrane biogenesis) in Helicobacter hepaticus (strain ATCC 51449 / 3B1).
